EC 6.2.1.B13: 3-phenylpropionic acid-CoA ligase (BRENDA)
Reaction: 3-phenylpropanoate + CoA + ATP = 3-phenylpropionyl-CoA + AMP + diphosphate
Class: Ligases > Forming carbon-sulfur bonds > Acid-thiol ligases
BRENDA pathways: 3-phenylpropionate degradation
MetaCyc pathways: 3-phenylpropanoate degradation

Protein:
- Haloferax sp. D1227 [Fu 1999]

Natural substrates and products:
- 3-phenylpropanoate + CoA + ATP -> 3-phenylpropionyl-CoA + AMP + diphosphate; Haloferax sp. D1227 [Fu 1999]

References:
[Fu 1999] Fu, W.; Oriel, P. Degradation of 3-phenylpropionic acid by Haloferax sp. D1227 (1999), Extremophiles, 3, 45-53.